Organism: Escherichia coli O8 (strain IAI1)

Sub-pathway: chorismate from D-erythrose 4-phosphate and phosphoenolpyruvate
Step 2 of 7: 3-dehydroquinate synthase, gene aroB (ECIAI1_3527), UniProt B7M1U1, EC 4.2.3.4
  7-phospho-2-dehydro-3-deoxy-D-arabino-heptonate = 3-dehydroquinate + phosphate [RHEA:21968]
  Cofactors: Co(2+), Zn(2+), NAD(+)
  Location: Cytoplasm
  Evidence for the pathway: by sequence model
Step 3 of 7: 3-dehydroquinate dehydratase, gene aroD (ECIAI1_1746), UniProt B7M0P9, EC 4.2.1.10
  3-dehydroquinate = 3-dehydroshikimate + H2O [RHEA:21096]
  Evidence for the pathway: by sequence model
Step 4 of 7: Shikimate dehydrogenase (NADP(+)), gene aroE (ECIAI1_3431), UniProt B7M0Y7, EC 1.1.1.25
  shikimate + NADP(+) = 3-dehydroshikimate + NADPH + H(+) [RHEA:17737]
  Evidence for the pathway: by sequence model
Step 4 of 7: Quinate/shikimate dehydrogenase, gene ydiB (ECIAI1_1745), UniProt B7M0P8, EC 1.1.1.282
  L-quinate + NAD(+) = 3-dehydroquinate + NADH + H(+) [RHEA:22364]
  L-quinate + NADP(+) = 3-dehydroquinate + NADPH + H(+) [RHEA:18425]
  shikimate + NADP(+) = 3-dehydroshikimate + NADPH + H(+) [RHEA:17737]
  shikimate + NAD(+) = 3-dehydroshikimate + NADH + H(+) [RHEA:17741]
  Function: The actual biological function of YdiB remains unclear, nor is it known whether 3-dehydroshikimate or quinate represents the natural substrate. Catalyzes the reversible NAD-dependent reduction of both 3-dehydroshikimate (DHSA) and 3-dehydroquinate to yield shikimate (SA) and quinate, respectively. It can use both NAD or NADP for catalysis, however it has higher catalytic efficiency with NAD.
  Evidence for the pathway: by sequence model
Step 5 of 7: Shikimate kinase 1, gene aroK (ECIAI1_3528), UniProt B7M1U2, EC 2.7.1.71
  shikimate + ATP = 3-phosphoshikimate + ADP + H(+) [RHEA:13121]
  Cofactors: Mg(2+)
  Location: Cytoplasm
  Evidence for the pathway: by sequence model
Step 5 of 7: Shikimate kinase 2, gene aroL (ECIAI1_0388), UniProt B7M333, EC 2.7.1.71
  shikimate + ATP = 3-phosphoshikimate + ADP + H(+) [RHEA:13121]
  Cofactors: Mg(2+)
  Location: Cytoplasm
  Evidence for the pathway: by sequence model
Step 6 of 7: 3-phosphoshikimate 1-carboxyvinyltransferase, gene aroA (ECIAI1_0948), UniProt B7M836, EC 2.5.1.19
  3-phosphoshikimate + phosphoenolpyruvate => 5-O-(1-carboxyvinyl)-3-phosphoshikimate + phosphate [RHEA:21256]
  Location: Cytoplasm
  Function: Catalyzes the transfer of the enolpyruvyl moiety of phosphoenolpyruvate (PEP) to the 5-hydroxyl of shikimate-3-phosphate (S3P) to produce enolpyruvyl shikimate-3-phosphate and inorganic phosphate.
  Evidence for the pathway: by sequence model
Step 7 of 7: Chorismate synthase, gene aroC (ECIAI1_2406), UniProt B7M6L0, EC 4.2.3.5
  5-O-(1-carboxyvinyl)-3-phosphoshikimate = chorismate + phosphate [RHEA:21020]
  Cofactors: FMNH2
  Function: Catalyzes the anti-1,4-elimination of the C-3 phosphate and the C-6 proR hydrogen from 5-enolpyruvylshikimate-3-phosphate (EPSP) to yield chorismate, which is the branch point compound that serves as the starting substrate for the three terminal pathways of aromatic amino acid biosynthesis. This reaction introduces a second double bond into the aromatic ring system.
  Evidence for the pathway: by sequence model

Pathway: chorismate biosynthesis (metabolic intermediate biosynthesis) in Escherichia coli O8 (strain IAI1).
